Hippo signaling pathway in leukemia: function, interaction, and carcinogenesis
The Hippo signaling pathway in leukemia: function, interaction, and carcinogenesis. Negar Noorbakhsh, et al. Cancer Cell Int. 2021;21:705. PMC8710012, F4

New druggable agent effective in targeting YAP. The figure shows the drug agents that can be effective in the Hippo signaling pathway. Some of these drugs inhibit YAP/TAZ nuclear localization or block the transcription of target genes. Some others lead to the degradation of these proteins by increasing LATS activity and phosphorylation of the YAP/TAZ complex. LATS large tumor suppressor kinase; Yap Yes-associated protein

Candidate Homo sapiens genes, from OCR of the figure and alias matching: MST1, LATS1, LATS2, SAV1, C3, CDK9
